Pathway figure: Co-expression networks in Vibrio ordalii Vo-LM-18 and its OMVs
Paper: Proteomic Analysis of the Fish Pathogen Vibrio ordalii Strain Vo-LM-18 and Its Outer Membrane Vesicles. Macarena Echeverría-Bugueño, et al. Animals (Basel). 2024 Dec;14(24). PMC11672436, F4
Possible Homo sapiens genes, matched automatically to the figure's text: COIL, ERVK-9, ERVK-11, ERVK-19, HFM1, NAA10, RORC, UNG, CLDN10, LONP1, MTG1, ENPP1

Caption: Co-expression networks in Vibrio ordalii Vo-LM-18 and its OMVs. Each node represents a metabolic pathway, and the edges between nodes indicate subordinate relationships between different pathways. Proteins involved in each pathway are highlighted as either over-expressed (red) or under-expressed (blue)
